PAICS (Homo sapiens): relations recorded in PhosphoSitePlus

PAICS has its phosphorylation controlled by CDK1 [PMID 16964243, 17924679, 18234856, 18452278, 18669648, 18691976 and 42 more]; CDK2 [PMID 16964243, 17924679, 18234856, 18452278, 18669648, 18691976 and 42 more].